Organism: Pseudomonas aeruginosa PAO1
Location: Outer Membrane Vesicle
General function: oxidation-reduction process
Specific function: ubiquinol-cytochrome-c reductase activity, oxidoreductase activity, 2 iron, 2 sulfur cluster binding

Protein: probable iron-sulfur protein (PA4431)